Receptor: Dscam4
Organism: Drosophila melanogaster

Ligands in cell-cell communication lists:
Dscam4: listed by FlyPhoneDB2; other; high rank; annotation